Reaction: Spermidine <-> Enzyme-Spermidine complex (SABIO-RK)

Trypanosoma brucei: trypanothione synthase (EC 6.3.1.9), tryS (Q8IEX1). Source: Dissecting the catalytic mechanism of Trypanosoma brucei trypanothione synthetase by kinetic analysis and computational modeling (PMID 23814051).
  Spermidine => Enzyme-Spermidine complex